Receptor: Gucy1b1
Organism: Mus musculus
Protein name: Guanylate cyclase soluble subunit beta-1

Ligands in cell-cell communication lists:
1. CO (made or released through 1+1): listed by NeuronChatDB; Gas-gas-effector
2. Carbon monoxide: listed by MEBOCOST; metabolite enzyme
3. NO (made or released through 1+1+1): listed by NeuronChatDB; Gas-gas-effector
4. Nitric oxide: listed by MEBOCOST; metabolite enzyme